Automatic matches of the figure's words to Homo sapiens gene names (unchecked): MECP2, SPI1, KLF4, ZEB1, SOX2, CDH1, IGF2BP2, METTL14, METTL3

Caption: Schematic representing the suspected roles of and molecular pathways involving MeCP2 in colorectal-cancer progression. MeCP2 leads SPI1 to the ZEB1 promoter to increase ZEB1 expression. Increased ZEB1 expression leads to upregulation of MMP14, SOX2, and CD133 [91]. MeCP2-mediated regulation of KLF4 is achieved through the binding of MeCP2 to METTL14. Complexing of MeCP2 and METTL14 results in decreased m6A methylation, and destabilization of KLF4 transcripts and CRC metastasis [111]. MeCP2, in conjunction with DNA methylation at the promoter region, regulated the expression of E-cadherin in CRC [112]. MeCP2-mediated epigenetic silencing of miR-137 is also shown [113]. Illustration is generated using BioRender.com
Paper: The Epigenetic Reader Methyl-CpG-Binding Protein 2 (MeCP2) Is an Emerging Oncogene in Cancer Biology. Kazem Nejati-Koshki, et al. Cancers (Basel). 2023 May;15(10). PMC10216337, F2
Pathway figure: Schematic representing the suspected roles of and molecular pathways involving MeCP2 in colorectal-cancer progression
